Candidate Homo sapiens genes, from OCR of the figure and alias matching: PIK3CA, PIK3CB, PIK3CD, PIK3CG, PIK3R3, PIK3R4, PIK3R5, PIK3R6, PIK3R1, PIK3R2, ANGPT1, ANGPT2, ANGPT4, AREG, BDNF, CSF1, EFNA1, EFNA2, EFNA3, EFNA4, EFNA5, EGF, EREG, FGF1, FGF10, FGF16, FGF17, FGF18, FGF19, FGF2, FGF20, FGF21, FGF22, FGF23, FGF3, FGF4, FGF5, FGF6, FGF7, FGF8, FGF9, FLT3LG, HGF, IGF1, IGF2, INS, KITLG, NGF, NTF3, NTF4, PDGFA, PDGFB, PDGFC, PDGFD, PGF, TGFA, VEGFA, VEGFB, VEGFC, VEGFD, CUX1, SART3, ARHGEF7, CBFA2T2, PPP1R13B, PPP1R12C, FZD4, NMUR1, LPAR3, LGR6, MRGPRX3, MRGPRX4, GPR151, OXER1, GPRC6A, MRGPRX1, VN1R17P, GPR166P, GRM1, GRM2, GRM3, GRM4, GRM5, GRM6, GRM7, GRM8, CASR, GABBR1, GABBR2, GPR156, GPR158, GPR179, GPRC5A, GPRC5B, GPRC5C, GPRC5D, PDK1, PDPK1, AKT1, AKT2, AKT3, MDM2, TP53, TP63, TP73, BCL2

Caption: Schematic diagram of the phosphoinositide 3-kinases/AKT signaling pathway and its downstream multiple effector molecules. RTK: Receptor tyrosine kinases; GPCR: G protein coupled receptor; PIP2: Phosphatidylinositol bisphosphate; PIP3: Phosphatidylinositol trisphosphate; PDK1: Pyruvate dehydrogenase kinase 1; MDM2: Murine double minute 2; Bax: B cell leukemia/lymphoma 2 associated X; Bcl-2: B cell leukemia/lymphoma 2
Paper: To investigate the effect and mechanism of tetrahydrocurcumin on hepatocellular carcinoma based on phosphoinositide 3-kinases/AKT signaling pathway. Zhuo-Cong Bao, et al. World J Gastrointest Oncol. 2025 Mar 15;17(3). PMC11866248, F13
Pathway figure: Phosphoinositide 3-kinases/AKT signaling pathway and its downstream multiple effector molecules
